long-chain-fatty-acid---[acyl-carrier-protein] ligase
EC 6.2.1.20
Class: Ligases > Forming carbon-sulfur bonds > Acid-thiol ligases
Systematic name: long-chain-fatty-acid:[acyl-carrier protein] ligase (AMP-forming)
Also called: acyl-[acyl-carrier-protein] synthetase (ambiguous); acyl-ACP synthetase (ambiguous); stearoyl-ACP synthetase; acyl-acyl carrier protein synthetase (ambiguous); long-chain-fatty-acid:[acyl-carrier-protein] ligase (AMP-forming)

[Reaction]
  ATP + a long-chain fatty acid + an [acyl-carrier protein] = AMP + diphosphate + a long-chain acyl-[acyl-carrier protein]

[Reactions in KEGG]
  ATP + Long-chain fatty acid + Acyl-carrier protein <=> AMP + Diphosphate + Long-chain acyl-[acyl-carrier protein] (R01406)

[Substrates]
  ATP; long-chain fatty acid; [acyl-carrier protein]

[Products]
  AMP; diphosphate; long-chain acyl-[acyl-carrier protein]

[Pathways]
  Fatty acid degradation (map00071)

[Comment]
  The enzyme ligates long chain fatty acids (with aliphatic chain of 13-22 carbons) to an acyl-carrier protein. Not identical with EC 6.2.1.3 long-chain-fatty-acid---CoA ligase.

[Orthologs]
  acyl-[acyl-carrier-protein]-phospholipid O-acyltransferase / long-chain-fatty-acid--[acyl-carrier-protein] ligase (aas, K05939): E. coli aas
  long-chain-fatty-acid--[acyl-carrier-protein] ligase (mbtM, K01909)

[History]
  EC 6.2.1.20 created 1986

[References]
  Ray TK and Cronan JE Jr. Activation of long chain fatty acids with acyl carrier protein: demonstration of a new enzyme, acyl-acyl carrier protein synthetase, in Escherichia coli. Proc Natl Acad Sci U S A 73:4374-8 (1976) PMID:794875
  Kaczmarzyk D and Fulda M. Fatty acid activation in cyanobacteria mediated by acyl-acyl carrier protein synthetase enables fatty acid recycling. Plant Physiol 152:1598-610 (2010) PMID:20061450
